Pheophorbide a (cpd18004) in ModelSEED biochemistry

formula C35H35N4O5, charge -1; SMILES C=Cc1c(C)c2cc3nc(c4c5[nH]c(cc6nc(cc1[nH]2)C(C)=C6CC)c(C)c5C(=O)C4C(=O)OC)[C@@H](CCC(=O)[O-])[C@@H]3C; InChIKey NSFSLUUZQIAOOX-NEUGORDISA-M

Synonyms: 3-[(3S,4S)-14-ethyl-21-(methoxycarbonyl)-4,8,13,18-tetramethyl-20-oxo-9-vinylphorbin-21-id-3-yl]propanoate; pheide a

KEGG C18021; MetaCyc CPD-7061; ChEBI 58687; BiGG phphbda

Formed in:
- 2 H+ + Chlorophyllide <=> Mg + Pheophorbide a (rxn15901, EC 4.99.1.10)
- H2O + Pheophytins <=> H+ + Phytol + Pheophorbide a (rxn24852, EC 3.1.1.14)
- Pheophytins => Phytol + Pheophorbide a (rxn30960)
- 2 H+ + chlorophyllide a <=> Mg + Pheophorbide a (rxn53361)
- H2O [inside] + ATP [inside] + Pheophorbide a [inside] => ADP [inside] + Phosphate [inside] + H+ [inside] + Pheophorbide a [outside] (rxn55037)
Consumed in:
- H2O + Pheophorbide a => CO2 + Methanol + Pyropheophorbide a (rxn13971, EC 3.1.1.82)
- NADPH + O2 + 2 H+ + Pheophorbide a <=> NADP + Red chlorophyll catabolite (rxn14170, EC 1.14.12.20)
- H2O + Pheophorbide a <=> H+ + Methanol + C-132-Carboxypyropheophorbide a (rxn15884, EC 3.1.1.82)
- 2 O2 + Pheophorbide a <=> Red chlorophyll catabolite (rxn30927)
- 3 H+ + Pheophorbide a <=> Pyropheophorbide a + methyl formate (rxn35408)
- 2 O2 + 7 H+ + Pheophorbide a + Reduced-ferredoxins <=> 2 H2O + Red chlorophyll catabolite + Oxidized-ferredoxins (rxn38841, EC 1.-.-.-)
- O2 + 3 H+ + Pheophorbide a + 2 Reduced-ferredoxins <=> H2O + 2 Oxidized-ferredoxins + epoxypheophorbide a (rxn43954)
- Pheophorbide a <=> Pyropheophorbide a (rxn45947)
- O2 + 3 H+ + Pheophorbide a + 2 Reduced-ferredoxins <=> Red chlorophyll catabolite + 2 Oxidized-ferredoxins (rxn47222, EC 1.14.15.17)
- NADPH + O2 + H+ + Pheophorbide a => NADP + red chlorophyll catabolite (rxn49642)
- O2 + 2 H+ + Pheophorbide a + 2 reduced [2Fe-2S]-[ferredoxin] <=> red chlorophyll catabolite + 2 oxidized [2Fe-2S]-[ferredoxin] (rxn52559)
- O2 + 3 H+ + Pheophorbide a + 2 reduced [2Fe-2S]-[ferredoxin] <=> H2O + epoxypheophorbide a + 2 oxidized [2Fe-2S]-[ferredoxin] (rxn52563)